GPCRs, class C metabotropic glutamate, pheromone
Organism: Homo sapiens. WikiPathways WP501.
Classified as: G protein mediated signaling pathway

This pathway was created using the GPCRDB (Horn et al., 1998), http://www.gpcr.org/7tm/ (originally at http://www.cmbi.kun.nl/7tm/). The groupings are based on the GPCR phylogenetic tree available from the GPCRDB and the training sets used by Karchin et al. (Bioinformatics, 2002, pg. 147-159). The labels indicate children and grandchildren of the various classes of GPCRs as described by these references.


Also drawn, without a connecting line: Group object (GRM1, GRM5, GRM2, GRM3, GRM8, GRM4, GRM7, GRM6); Group object (GPRC5D, GPRC5C, GPRC5B, GPRC5A); Group object (GABBR1, GPR51 (GABBR2)); CASR

Gene products (15): GRM1, GRM5, GRM2, GRM3, GRM8, GRM4, GRM7, GRM6, CASR, GABBR1, GABBR2, GPRC5D, GPRC5C, GPRC5B, GPRC5A

Diagram labels: GABA-B; Metabotropic glutamate; Orphan GPRC5; Metabotropic glutamate other
References:
- Horn F et al. (1998) GPCRDB: an information system for G protein-coupled receptors. Nucleic Acids Res. PMID 9399852
- Karchin R et al. (2002) Classifying G-protein coupled receptors with support vector machines. Bioinformatics. PMID 11836223